2-(2-hydroxybiphenyl-3-yl)-1H-indole-5-carboxamidine
organism not stated, Comparative Toxicogenomics Database, MeSH C433826

2-(2-hydroxybiphenyl-3-yl)-1H-indole-5-carboxamidine analog results in decreased activity of protein:
- PLAU (PMID 11689072)
